Innate immune response to RSV: Advances in our understanding of critical viral and host factors
The innate immune response to RSV: Advances in our understanding of critical viral and host factors. Yan Sun, et al. Vaccine. 2017 Jan 11;35(3):481-488. PMC6060409, F2

Retinoic acid-inducible gene I (RIG-I), melanoma differentiation-associated protein 5 (MDA5), and nucleotide-binding oligomerization domain containing 2 (NOD2) are the three major cytosolic sensors that detect RSV genomes in infected cells. All three sensors utilize the mitochondria antiviral-signaling protein (MAVS) as an adaptor protein and scaffold for the transduction of downstream signaling events. Toll-like receptors (TLRs) can also sense RSV. While TLR4 and TLR2/6 heterodimers are located at the plasma membrane, TLR7 and TLR3 are located at the endosomal membrane. TLRs detect RSV ssRNA, dsRNA, or viral envelope protein and transduce the signaling via myeloid differentiation primary response gene 88 (MyD88) or TIR-domain-containing adapter-inducing interferon-β (TRIF). Pathogen recognition receptor signaling converges in the activation of interferon regulatory factors (IRFs) and nuclear factor-kB (NF-kB). The active forms of IRFs and NF-kB then translocate into the nucleus and induce the expression of type I/III IFNs and pro-inflammatory cytokines. Upon secretion, these molecules bind to their specific receptors in an autocrine or paracrine manner to stimulate the Janus kinase/signal transducers and activators of transcription (JAK-STAT) pathway and ultimately leading to the production of hundreds of interferon-stimulated genes (ISGs). RSV encodes various mechanisms to suppress these innate immune responses. Non-structural protein 1 (NS1) and NS2 are the best understood. They form the degradasome (depicted as scissors) that locates to the mitochondria and degrade multiple key proteins within the innate immune signaling pathways. Targets of the degradasome include the TNF receptor associated factors (TRAFs), TANK Binding Kinase 1 (TBK1), RIG-I, IRF3/7, and STAT2. In addition, NS2 can suppress RLR signaling via direct interaction with RIG-I.

Candidate Homo sapiens genes, from OCR of the figure and alias matching: MYD88, LZTR1, MAVS, IRF9, TLR4, TLR2, TLR6, STAT1
